Target: MPIG6B
Organism: Homo sapiens
Identifier: O95866
Protein name: Megakaryocyte and platelet inhibitory receptor G6b

Regulation collected from pathway and interaction resources:
- HAPLN1 (Hyaluronan and proteoglycan link protein 1) acts on MPIG6B [Cellinker, Wojtowicz2020; PMID 32822567]
- IGFBP7 (Insulin-like growth factor-binding protein 7) acts on MPIG6B [Cellinker, Wojtowicz2020; PMID 32822567]
- MXRA5 (Matrix-remodeling-associated protein 5) acts on MPIG6B [Cellinker, Wojtowicz2020; PMID 32822567]
- NRG2 (Pro-neuregulin-2, membrane-bound isoform) acts on MPIG6B [Cellinker, Wojtowicz2020; PMID 32822567]

Intercellular roles and location: adhesion, cell adhesion, cell surface, extracellular, intracellular, plasma membrane, plasma membrane transmembrane, receptor, transmembrane, transmembrane predicted